Pathway figure: Competing endogenous RNAs (CeRNAs) and the signaling pathways involved in lung cancer cell proliferation
Paper: Competing endogenous RNAs in lung cancer. Meilian Zhao, et al. Cancer Biol Med. 2021 Feb 15;18(1):1-20. PMC7877185, Figure 1
Automatic matches of the figure's words to Homo sapiens gene names (unchecked): EGF, IGF2, SKP2, IRS1, PTEN, RRM2, LINC00667, MYC, HOXA11-AS, H19, E2F2, E2F3, CYLD, PCNA, CDK2, CDK6, CCNA1, CCNA2, JPX

Caption: Competing endogenous RNAs (CeRNAs) and the signaling pathways involved in lung cancer cell proliferation. The AKT pathway and STAT3/p-STAT3 signaling pathways play an important role in the proliferation of lung cancer cells; PCNX, NEAT1, LINC00702, LINC00667, HOXA11-AS, MALAT1, H19, Linc81507, and XIST function as ceRNAs and are involved in these signaling pathways. In addition, the cell cycle is considered an important factor in tumor proliferation. SBF2-AS1, GMDS-AS1, cESRP1, OIP5-AS1, circ-CMPK1, JPX, circPVT1, NEAT1, LINC00667, circ-100146, and LCAT1 act as ceRNAs to regulate cell proliferation by targeting cell cycle regulators.
